Hedgehog signaling pathway in cancers -Type III- Paracrine Ligand-dependent cancers
PMC3912804

Automatic matches of the figure's words to Homo sapiens gene names (unchecked): GLI1, SMO, PTCH1
